# Mucolipidosis
Organism: Homo sapiens
Source: UniProt keyword, keyword

Members (3):
1. GNPTAB, GNPTG, MCOLN1